Valproic Acid
Bos taurus, Comparative Toxicogenomics Database, MeSH D014635

Valproic Acid results in decreased expression of mRNA:
- CYP11A1, CYP17A1, HSD3B1, LHCGR, STAR (PMID 23152920)

Interactions in context:
- ABCC1 protein results in increased transport of Valproic Acid (PMID 15066675)
- Valproic Acid inhibits the reaction [Oxygen deficiency results in increased expression of BIRC5 mRNA] (PMID 22711276)
- Valproic Acid inhibits the reaction [Oxygen deficiency results in increased expression of CCL2 mRNA] (PMID 22711276)
- Valproic Acid inhibits the reaction [Oxygen deficiency results in decreased expression of CDKN1A mRNA] (PMID 22711276)
- Valproic Acid inhibits the reaction [Oxygen deficiency results in increased expression of CXCL12 mRNA] (PMID 22711276)
- Valproic Acid inhibits the reaction [FSHB protein results in increased expression of CYP19A1 mRNA] (PMID 23152920)
- Valproic Acid affects the reaction [Oxygen deficiency results in decreased expression of FOXO3 mRNA] (PMID 22711276)
- Valproic Acid inhibits the reaction [FSHB protein results in increased abundance of Estradiol] (PMID 23152920)
- Valproic Acid inhibits the reaction [FSHB protein results in increased expression of HSD17B1 mRNA] (PMID 23152920)
- Valproic Acid inhibits the reaction [IGF1 protein results in increased abundance of Estradiol] (PMID 23152920)
- Valproic Acid inhibits the reaction [Oxygen deficiency results in increased expression of IL6 mRNA] (PMID 22711276)
- Valproic Acid inhibits the reaction [Oxygen deficiency results in increased expression of KIT mRNA] (PMID 22711276)
- Valproic Acid inhibits the reaction [LHB protein results in increased abundance of Androstenedione] (PMID 23152920)
- Valproic Acid inhibits the reaction [LHB protein results in increased abundance of Progesterone] (PMID 23152920)
- Valproic Acid inhibits the reaction [Oxygen deficiency results in increased expression of PDGFB mRNA] (PMID 22711276)
- Valproic Acid inhibits the reaction [Oxygen deficiency results in increased expression of S100A4 mRNA] (PMID 22711276)

Effects on cell and tissue processes:
- Valproic Acid inhibits the reaction [Oxygen deficiency results in increased cell population proliferation], in Hematopoietic System, Cells, Cultured (PMID 22711276)
- Valproic Acid inhibits the reaction [Oxygen deficiency results in increased cell population proliferation], in Adventitia, Fibroblasts, Cells, Cultured (PMID 22711276)
